MNXR187958: reaction in the MetaNetX namespace

Reaction: 1-16:0-2-18:2-digalactosyldiacylglycerol (MNXM13868) + 2 H(+) (MNXM1) + 2 Reduced-ferredoxins (MNXM681091) + O2 (MNXM735438) = 1-16:0-2-18:3-digalactosyldiacylglycerol (MNXM13869) + 2 Oxidized-ferredoxins (MNXM588581) + 2 H2O (WATER)
Mass and charge balanced.
Compounds:
- 1-16:0-2-18:2-digalactosyldiacylglycerol (MNXM13868; metacycM:CPD-8163), C49H88O15, charge 0, SMILES CCCCC/C=C\C/C=C\CCCCCCCC(=O)O[C@H](COC(=O)CCCCCCCCCCCCCCC)CO[C@@H]1O[C@H](CO[C@@H]2O[C@H](CO)[C@H](O)[C@H](O)[C@H]2O)[C@H](O)[C@H](O)[C@H]1O
- H(+) (MNXM1; mnx:PROTON), H, charge 1, SMILES [H+]
- Reduced-ferredoxins (MNXM681091; seedM:cpd28082), Fe2S2*8, charge 5, SMILES [*][*][Fe+2]1([*][*])S[Fe+3]([*][*])([*][*])S1
- O2 (MNXM735438; chebi:15379), O2, charge 0, SMILES O=O
- 1-16:0-2-18:3-digalactosyldiacylglycerol (MNXM13869; metacycM:CPD-8164), C49H86O15, charge 0, SMILES CC/C=C\C/C=C\C/C=C\CCCCCCCC(=O)O[C@H](COC(=O)CCCCCCCCCCCCCCC)CO[C@@H]1O[C@H](CO[C@@H]2O[C@H](CO)[C@H](O)[C@H](O)[C@H]2O)[C@H](O)[C@H](O)[C@H]1O
- Oxidized-ferredoxins (MNXM588581; seedM:cpd27757), Fe2S2*8, charge 6, SMILES [*][*][Fe+3]1([*][*])S[Fe+3]([*][*])([*][*])S1
- H2O (WATER; mnx:WATER), H2O, charge 0, SMILES [H]O[H]

The same reaction in each source database:
- ModelSEED rxn48371: O2 + 2 H+ + 1-16:0-2-18:2-digalactosyldiacylglycerol + 2 Reduced-ferredoxins = 2 H2O + 1-16:0-2-18:3-digalactosyldiacylglycerol + 2 Oxidized-ferredoxins
